Alpha-1,2-mannosyltransferase ALG9 (ALG9, YNL219C, UniProt P53868); also called Asparagine-linked glycosylation protein 9, Dol-P-Man:Man(6)GlcNAc(2)-PP-Dol alpha-1,2-mannosyltransferase, Dol-P-Man:Man(8)GlcNAc(2)-PP-Dol alpha-1,2-mannosyltransferase

Organism: Saccharomyces cerevisiae S288C
EC: 2.4.1.259, 2.4.1.261
General function: protein glycosylation
Specific function: Catalyzes the transfer of mannose from Dol-P-Man to lipid-linked oligosaccharides.

Pathways:
N-Glycan biosynthesis (PW002501); N-Glycan biosynthesis (ec00510)

Reactions:
(Mannosyl)6-(N-acetylglucosaminyl)2-diphosphodolichol + dolichyl β-D-mannosyl phosphate => (Mannosyl)7-(N-acetylglucosaminyl)2-diphosphodolichol + Dolichol phosphate + hydron
(Mannosyl)8-(N-acetylglucosaminyl)2-diphosphodolichol + dolichyl β-D-mannosyl phosphate => (Mannosyl)9-(N-acetylglucosaminyl)2-diphosphodolichol + Dolichol phosphate + hydron

Metabolites:
hydron; Dolichol phosphate; (Mannosyl)6-(N-acetylglucosaminyl)2-diphosphodolichol; (Mannosyl)7-(N-acetylglucosaminyl)2-diphosphodolichol; (Mannosyl)8-(N-acetylglucosaminyl)2-diphosphodolichol; dolichyl β-D-mannosyl phosphate

Gene Ontology:
Function: endoplasmic reticulum; dolichol-linked oligosaccharide biosynthetic process; protein glycosylation; dol-P-Man:Man(6)GlcNAc(2)-PP-Dol alpha-1,2-mannosyltransferase activity; dol-P-Man:Man(8)GlcNAc(2)-PP-Dol alpha-1,2-mannosyltransferase activity; glycolipid mannosyltransferase activity; mannosyltransferase activity; integral component of membrane; endoplasmic reticulum membrane